Regulator: USF2 (upstream transcription factor 2, c-fos interacting)
Species: Homo sapiens
Database: CollecTRI2
Regulator class: DNA-binding transcription factor
Content: signed links from curated resources and from text mining of abstracts (ExTRI2); counts in brackets are statements of an increase or a decrease

Activated targets (100):
- BECN1 (beclin 1): ExTRI2; PMID 37950051
- TNF (tumor necrosis factor): ExTRI2; PMID 35100093
- MYH9 (myosin heavy chain 9): TRRUST, TFactS, SIGNOR, DoRothEA_A (2 up, 0 down); PMID 11467950
- USF1 (upstream transcription factor 1): ExTRI2 (2 up, 0 down); PMID 22547438, 37515158
- IL17A (interleukin 17A): ExTRI2; PMID 33203678
- TERT (telomerase reverse transcriptase): ExTRI2, HTRI, TRRUST, TFactS, DoRothEA_A (2 up, 1 down); PMID 12044867, 12970752, 12941894, 19899074, 19047367
- APOA2 (apolipoprotein A2): TRRUST, TFactS, GEREDB, NTNU Curated, DoRothEA_A; PMID 9880489, 12959642
- LIPC (lipase C, hepatic type): ExTRI2, TRRUST, TFactS, DoRothEA_A (4 up, 0 down); PMID 19416648, 18758746
- DPP4 (dipeptidyl peptidase 4): ExTRI2; PMID 11111045
- IL22 (interleukin 22): ExTRI2; PMID 33203678
- PTEN (phosphatase and tensin homolog): ExTRI2; PMID 17341483
- TBX21 (T-box transcription factor 21): ExTRI2; PMID 33203678
- ALB (albumin): ExTRI2, NTNU Curated (2 up, 1 down); PMID 8076602, 17881461
- DCK (deoxycytidine kinase): HTRI, NTNU Curated (2 up, 0 down); PMID 14514691
- CEBPA (CCAAT enhancer binding protein alpha): NTNU Curated (2 up, 0 down); PMID 8076602, 17239350
- AGT (angiotensinogen): ExTRI2, NTNU Curated (6 up, 0 down); PMID 18802024, 22547438, 19004931, 26494984, 23648704
- NLRP3 (NLR family pyrin domain containing 3): ExTRI2; PMID 37341818
- CXCR4 (C-X-C motif chemokine receptor 4): TRRUST, TFactS, DoRothEA_A (2 up, 0 down); PMID 10229837
- APOA5 (apolipoprotein A5): ExTRI2, TRRUST (2 up, 0 down); PMID 18572192, 15684402, 15941710
- HOXB4 (homeobox B4): ExTRI2, HTRI, TRRUST, DoRothEA_A (4 up, 0 down); PMID 11085749, 12791656, 18718100
- NFAT5 (nuclear factor of activated T cells 5): ExTRI2 (2 up, 0 down); PMID 37950051
- LDLR (low density lipoprotein receptor): ExTRI2; PMID 27896050
- CFTR (CF transmembrane conductance regulator): ExTRI2, TRRUST, NTNU Curated; PMID 23560079
- SLC7A11 (solute carrier family 7 member 11): ExTRI2; PMID 36210578
- FMR1 (fragile X messenger ribonucleoprotein 1): ExTRI2, TRRUST, TFactS, SIGNOR, DoRothEA_A (5 up, 0 down); PMID 11058604, 15175277, 18782566
- MYC (MYC proto-oncogene, bHLH transcription factor): ExTRI2; PMID 34116677
- AVP (arginine vasopressin): ExTRI2, TFactS, GEREDB (2 up, 0 down); PMID 20100814, 15856526
- FASN (fatty acid synthase): ExTRI2, NTNU Curated (5 up, 0 down); PMID 9334210, 9890958
- SREBF1 (sterol regulatory element binding transcription factor 1): ExTRI2; PMID 23443243
- WDR72 (WD repeat domain 72): ExTRI2; PMID 37712743
- ACP5 (acid phosphatase 5, tartrate resistant): ExTRI2, TFactS (2 up, 0 down); PMID 12663664
- CEACAM1 (CEA cell adhesion molecule 1): ExTRI2, HTRI, TRRUST, TFactS, DoRothEA_A (2 up, 0 down); PMID 21050451, 8055923
- CEBPB (CCAAT enhancer binding protein beta): ExTRI2; PMID 23560079
- RASSF1 (Ras association domain family member 1): ExTRI2 (2 up, 0 down); PMID 36905106
- ESR2 (estrogen receptor 2): ExTRI2; PMID 30018006, 33693540
- CDK4 (cyclin dependent kinase 4): ExTRI2, HTRI; PMID 15208653
- PDLIM7 (PDZ and LIM domain 7): NTNU Curated; PMID 10074148
- PF4 (platelet factor 4): ExTRI2, TRRUST, DoRothEA_A (2 up, 0 down); PMID 15187018
- IGF2R (insulin like growth factor 2 receptor): ExTRI2, TRRUST, TFactS, DoRothEA_A (3 up, 0 down); PMID 12857727
- TREM1 (triggering receptor expressed on myeloid cells 1): ExTRI2 (3 up, 0 down); PMID 35100093
- CYP1A2 (cytochrome P450 family 1 subfamily A member 2): ExTRI2, HTRI, TFactS, DoRothEA_A; PMID 12663044
- PTGS2 (prostaglandin-endoperoxide synthase 2): ExTRI2, HTRI, TRRUST, TFactS, NTNU Curated, DoRothEA_A (4 up, 0 down); PMID 12057991, 11967217, 14660559, 17186551, 11673276, 30420588, 12914528
- ATP5F1A (ATP synthase F1 subunit alpha): TRRUST, TFactS, GEREDB (2 up, 0 down); PMID 10434034, 9099698
- SFTPA1 (surfactant protein A1): ExTRI2; PMID 12576297
- CALCA (calcitonin related polypeptide alpha): ExTRI2, TFactS, GEREDB (3 up, 0 down); PMID 18167349
- CTSD (cathepsin D): ExTRI2, TRRUST, TFactS, SIGNOR, DoRothEA_A (5 up, 0 down); PMID 9731700
- BDNF (brain derived neurotrophic factor): ExTRI2, TFactS; PMID 12114522
- HGF (hepatocyte growth factor): ExTRI2; PMID 10851080
- HAMP (hepcidin antimicrobial peptide): ExTRI2, GEREDB, NTNU Curated (8 up, 0 down); PMID 18970934, 16629180, 16574947, 11447267, 16902156, 21143959, 11930010
- OXT (oxytocin/neurophysin I prepropeptide): ExTRI2 (2 up, 0 down); PMID 12907752
- IL6 (interleukin 6): ExTRI2; PMID 35100093
- GCK (glucokinase): ExTRI2, TFactS, GEREDB; PMID 15134337
- PRND (prion like protein doppel): ExTRI2; PMID 16297464
- ACACB (acetyl-CoA carboxylase beta): ExTRI2 (2 up, 0 down); PMID 25195817
- NR5A1 (nuclear receptor subfamily 5 group A member 1): ExTRI2, TRRUST, NTNU Curated (5 up, 0 down); PMID 18165439, 21734262, 33693540, 30018006
- APC (APC regulator of Wnt signaling pathway): ExTRI2, TRRUST, GEREDB, DoRothEA_A (6 up, 0 down); PMID 11241666
- SPEG (striated muscle enriched protein kinase): ExTRI2, TFactS, NTNU Curated; PMID 11606591
- CCND2 (cyclin D2): ExTRI2, TFactS, NTNU Curated; PMID 14660677
- CEACAM5 (CEA cell adhesion molecule 5): TRRUST, TFactS, DoRothEA_A (2 up, 0 down); PMID 7876096
- SPP1 (secreted phosphoprotein 1): ExTRI2, TFactS, GEREDB; PMID 15557322, 26034040
- RORC (RAR related orphan receptor C): NTNU Curated; PMID 22891280
- PIGR (polymeric immunoglobulin receptor): ExTRI2, TRRUST, TFactS, GEREDB, NTNU Curated, DoRothEA_A (6 up, 1 down); PMID 14644095, 15864740, 9756509
- TGFB1 (transforming growth factor beta 1): ExTRI2, TRRUST, TFactS, CytReg, DoRothEA_A (8 up, 1 down); PMID 14757763, 15184388, 15983197, 19004931, 20814220
- GPX4 (glutathione peroxidase 4): ExTRI2; PMID 36210578
- GATA4 (GATA binding protein 4): ExTRI2; PMID 21734262, 17021344
- TOP3A (DNA topoisomerase III alpha): ExTRI2, TRRUST, TFactS, DoRothEA_A (2 up, 0 down); PMID 11557042
- HAVCR2 (hepatitis A virus cellular receptor 2): ExTRI2 (3 up, 0 down); PMID 37202419, 27439518
- HOXA9 (homeobox A9): ExTRI2; PMID 33001025
- MSI2 (musashi RNA binding protein 2): ExTRI2 (3 up, 0 down); PMID 29641991
- HMOX1 (heme oxygenase 1): ExTRI2, HTRI, TRRUST, TFactS, GEREDB, DoRothEA_A (6 up, 1 down); PMID 15242350, 15833736, 18331200
- PPP3R1 (protein phosphatase 3 regulatory subunit B, alpha): ExTRI2; PMID 36299488
- CD2 (CD2 molecule): TRRUST, DoRothEA_A (2 up, 0 down); PMID 7929376
- STAR (steroidogenic acute regulatory protein): ExTRI2; PMID 18165439
- PDX1 (pancreatic and duodenal homeobox 1): TRRUST, TFactS, DoRothEA_A (2 up, 0 down); PMID 10393088
- AGTR1 (angiotensin II receptor type 1): ExTRI2; PMID 24202179
- TGFB2 (transforming growth factor beta 2): ExTRI2, HTRI, TRRUST, TFactS, CytReg, GEREDB, DoRothEA_A (10 up, 0 down); PMID 11776974, 8943301, 10567368
- UTP20 (UTP20 small subunit processome component): ExTRI2; PMID 15656982
- YTHDF1 (YTH N6-methyladenosine RNA binding protein F1): ExTRI2; PMID 37914905
- CXCR2 (C-X-C motif chemokine receptor 2): TRRUST; PMID 10229837
- BEX2 (brain expressed X-linked 2): ExTRI2; PMID 33299012
- CD40LG (CD40 ligand): TRRUST; PMID 12663664
- THBS1 (thrombospondin 1): ExTRI2, TRRUST, TFactS, DoRothEA_A (11 up, 1 down); PMID 15184388, 20410211, 20814220, 17955499, 17881461, 34756923
- SLC22A1 (solute carrier family 22 member 1): ExTRI2; PMID 18845576
- IFNG (interferon gamma): ExTRI2; PMID 33203678
- SLC19A1 (solute carrier family 19 member 1): TRRUST, TFactS, DoRothEA_A (2 up, 0 down); PMID 15214842
- ATF4 (activating transcription factor 4): ExTRI2; PMID 31448831
- P4HA1 (prolyl 4-hydroxylase subunit alpha 1): HTRI, TRRUST, DoRothEA_A (2 up, 0 down); PMID 16488890
- ALX3 (ALX homeobox 3): NTNU Curated; PMID 23181698
- HMGCR (3-hydroxy-3-methylglutaryl-CoA reductase): ExTRI2 (2 up, 0 down); PMID 19470373
- GK (glycerol kinase): NTNU Curated (3 up, 0 down); PMID 15134337
- FCER1A (Fc epsilon receptor Ia): ExTRI2, TRRUST, TFactS, DoRothEA_A (3 up, 0 down); PMID 11180124
- RUNX2 (RUNX family transcription factor 2): ExTRI2, GEREDB, NTNU Curated; PMID 16786196
- PODXL (podocalyxin like): ExTRI2; PMID 25054881
- REN (renin): ExTRI2, GEREDB (2 up, 0 down); PMID 19004931, 26494984
- LIPE (lipase E, hormone sensitive type): ExTRI2; PMID 11812735
- CSF2 (colony stimulating factor 2): ExTRI2; PMID 33203678
- AGTRAP (angiotensin II receptor associated protein): ExTRI2, NTNU Curated (3 up, 0 down); PMID 23653383
- GLI1 (GLI family zinc finger 1): ExTRI2, TFactS; PMID 36842643
- PKLR (pyruvate kinase L/R): ExTRI2, TRRUST, TFactS, NTNU Curated, DoRothEA_A (7 up, 0 down); PMID 7852331, 12087089, 9252379, 16891625
- B2M (beta-2-microglobulin): ExTRI2, TRRUST, TFactS, SIGNOR, GEREDB, DoRothEA_A (5 up, 0 down); PMID 12480693

Repressed targets (28):
- ABCA1 (ATP binding cassette subfamily A member 1): ExTRI2, TRRUST, TFactS, NTNU Curated, DoRothEA_A (3 up, 2 down); PMID 11861672, 11839742
- AKT1 (AKT serine/threonine kinase 1): ExTRI2; PMID 33059314
- ASCL2 (achaete-scute family bHLH transcription factor 2): TRRUST; PMID 12917334
- BMP3 (bone morphogenetic protein 3): ExTRI2 (0 up, 2 down); PMID 34350522
- COX5B (cytochrome c oxidase subunit 5B): ExTRI2 (6 up, 1 down); PMID 11118624
- CPT1B (carnitine palmitoyltransferase 1B): ExTRI2, NTNU Curated (0 up, 2 down); PMID 19233164
- CTSB (cathepsin B): ExTRI2, HTRI, TRRUST, TFactS, NTNU Curated, DoRothEA_A (2 up, 3 down); PMID 14669984, 15276216
- CYP19A1 (cytochrome P450 family 19 subfamily A member 1): ExTRI2, TRRUST, TFactS, DoRothEA_A (2 up, 4 down); PMID 12917334, 18165439, 16199862
- FSHR (follicle stimulating hormone receptor): ExTRI2, TFactS, NTNU Curated (2 up, 3 down); PMID 11075816, 15625767, 18566134, 21734262, 29626103, 32679048
- FTH1 (ferritin heavy chain 1): ExTRI2; PMID 36210578
- GCLC (glutamate-cysteine ligase catalytic subunit): ExTRI2; PMID 15949339
- IL1B (interleukin 1 beta): ExTRI2, NTNU Curated (1 up, 2 down); PMID 12225970, 35100093
- MIR206 (microRNA 206): ExTRI2 (0 up, 2 down); PMID 37347361
- MIR34A (microRNA 34a): ExTRI2 (2 up, 1 down); PMID 34350522
- MMP2 (matrix metallopeptidase 2): ExTRI2; PMID 19788921
- NOS2 (nitric oxide synthase 2): ExTRI2, NTNU Curated (0 up, 6 down); PMID 12225970
- NUP62 (nucleoporin 62): ExTRI2; PMID 37950051
- PPARGC1A (PPARG coactivator 1 alpha): ExTRI2, NTNU Curated (0 up, 5 down); PMID 19233164, 21949571
- PRKAR2B (protein kinase cAMP-dependent type II regulatory subunit beta): ExTRI2, NTNU Curated; PMID 12086590
- SERPINE1 (serpin family E member 1): ExTRI2, TFactS, GEREDB, NTNU Curated (3 up, 9 down); PMID 16330554, 11313255, 16622840, 19132220, 20626032, 24905330
- SHBG (sex hormone binding globulin): ExTRI2, NTNU Curated (3 up, 1 down); PMID 15574421, 21734262
- SLC16A1 (solute carrier family 16 member 1): ExTRI2, NTNU Curated (0 up, 3 down); PMID 15691871
- SMURF1 (SMAD specific E3 ubiquitin protein ligase 1): ExTRI2; PMID 30244169
- SMURF2 (SMAD specific E3 ubiquitin protein ligase 2): ExTRI2 (1 up, 1 down); PMID 30244169
- STUB1 (STIP1 homology and U-box containing protein 1): ExTRI2 (0 up, 2 down); PMID 37950051
- STX6 (syntaxin 6): ExTRI2; PMID 37564208
- TIMP2 (TIMP metallopeptidase inhibitor 2): ExTRI2; PMID 19788921
- TXNRD1 (thioredoxin reductase 1): ExTRI2 (2 up, 2 down); PMID 36319631

Targets with no sign in the literature, given a positive sign by the database's default rules (79):
- ACACA (acetyl-CoA carboxylase alpha): TFactS
- APLP2 (amyloid beta precursor like protein 2): ExTRI2; PMID 27050105
- APOC3 (apolipoprotein C3): TFactS
- APOE (apolipoprotein E): TFactS
- APP (amyloid beta precursor protein): TFactS
- AR (androgen receptor): HTRI; PMID 15042619
- ASPH (aspartate beta-hydroxylase): TRRUST; PMID 19087304
- ATP2A2 (ATPase sarcoplasmic/endoplasmic reticulum Ca2+ transporting 2): TFactS
- B4GALT5 (beta-1,4-galactosyltransferase 5): TFactS
- BRCA1 (BRCA1 DNA repair associated): TRRUST, TFactS, DoRothEA_A; PMID 14502648
- BRCA2 (BRCA2 DNA repair associated): ExTRI2, TRRUST, TFactS, NTNU Curated, DoRothEA_A; PMID 10557089
- CAD (carbamoyl-phosphate synthetase 2, aspartate transcarbamylase, and dihydroorotase): TFactS
- CBR1 (carbonyl reductase 1): ExTRI2; PMID 32767399
- CBS (cystathionine beta-synthase): TFactS
- CCNB1 (cyclin B1): TFactS
- CDH1 (cadherin 1): ExTRI2; PMID 32960383
- CDKN3 (cyclin dependent kinase inhibitor 3): ExTRI2; PMID 35944363
- CEACAM6 (CEA cell adhesion molecule 6): TFactS
- CEL (carboxyl ester lipase): TFactS
- CHRNA7 (cholinergic receptor nicotinic alpha 7 subunit): TFactS
- CLDN4 (claudin 4): ExTRI2; PMID 32960383
- COL1A1 (collagen type I alpha 1 chain): TFactS
- DFFB (DNA fragmentation factor subunit beta): TFactS
- DHCR24 (24-dehydrocholesterol reductase): ExTRI2; PMID 27050105
- DUSP1 (dual specificity phosphatase 1): TFactS
- EPAS1 (endothelial PAS domain protein 1): TRRUST; PMID 23991099
- ERF (ETS2 repressor factor): ExTRI2; PMID 24905330
- FBP1 (fructose-bisphosphatase 1): TRRUST, TFactS, DoRothEA_A; PMID 11023824
- FGA (fibrinogen alpha chain): TFactS
- FSHB (follicle stimulating hormone subunit beta): ExTRI2; PMID 18550775
- G6PC2 (glucose-6-phosphatase catalytic subunit 2): TFactS
- GCGR (glucagon receptor): ExTRI2, TFactS; PMID 11955627
- GH2 (growth hormone 2): TFactS
- GHRL (ghrelin and obestatin prepropeptide): TFactS
- HBB (hemoglobin subunit beta): ExTRI2; PMID 12582249, 23519692
- HIF1A (hypoxia inducible factor 1 subunit alpha): TRRUST; PMID 23991099
- IGFBP1 (insulin like growth factor binding protein 1): TFactS
- IL3 (interleukin 3): TFactS
- INS (insulin): ExTRI2; PMID 29180680
- LAMA3 (laminin subunit alpha 3): TFactS
- LAMA4 (laminin subunit alpha 4): TFactS
- MAPRE2 (microtubule associated protein RP/EB family member 2): ExTRI2; PMID 12663044
- MAPRE3 (microtubule associated protein RP/EB family member 3): ExTRI2; PMID 12663044
- MITF (melanocyte inducing transcription factor): TFactS
- MT-ATP6 (mitochondrially encoded ATP synthase 6): NTNU Curated; PMID 9840809
- MT1A (metallothionein 1A): TFactS
- MYL2 (myosin light chain 2): TFactS
- MYOC (myocilin): TFactS
- NELFA (negative elongation factor complex member A): ExTRI2; PMID 31845510
- OPRD1 (opioid receptor delta 1): TFactS
- PAX5 (paired box 5): TFactS
- PDYN (prodynorphin): ExTRI2; PMID 25177835
- PKM (pyruvate kinase M1/2): ExTRI2; PMID 36210578
- POLA2 (DNA polymerase alpha 2, accessory subunit): TFactS
- POLI (DNA polymerase iota): ExTRI2; PMID 9053857
- POU2F1 (POU class 2 homeobox 1): TRRUST, NTNU Curated; PMID 18845576
- PPARA (peroxisome proliferator activated receptor alpha): GEREDB; PMID 15912134
- PRKACA (protein kinase cAMP-activated catalytic subunit alpha): TFactS
- PRKG1 (protein kinase cGMP-dependent 1): NTNU Curated; PMID 15741164
- PSG1 (pregnancy specific beta-1-glycoprotein 1): TFactS
- PTPN6 (protein tyrosine phosphatase non-receptor type 6): TRRUST, TFactS, DoRothEA_A; PMID 12071971
- RAD17 (RAD17 checkpoint clamp loader component): ExTRI2; PMID 31845510
- S100A8 (S100 calcium binding protein A8): ExTRI2; PMID 33389821
- SERPINE2 (serpin family E member 2): TFactS
- SF1 (splicing factor 1): ExTRI2, HTRI, TRRUST, DoRothEA_A; PMID 18165439, 30018006
- SLC1A3 (solute carrier family 1 member 3): TFactS
- SLC6A2 (solute carrier family 6 member 2): TFactS
- SP1 (Sp1 transcription factor): TFactS
- SYN2 (synapsin II): ExTRI2; PMID 27050105
- TAC1 (tachykinin precursor 1): TFactS
- TCN2 (transcobalamin 2): HTRI, TRRUST, DoRothEA_A; PMID 9774437
- TFF2 (trefoil factor 2): TFactS
- TFF3 (trefoil factor 3): TFactS
- THRSP (thyroid hormone responsive): ExTRI2, GEREDB; PMID 9268329
- TIA1 (TIA1 cytotoxic granule associated RNA binding protein): ExTRI2; PMID 27050105
- TP53 (tumor protein p53): ExTRI2, TFactS; PMID 9488040
- TYMS (thymidylate synthetase): TFactS
- VDAC1 (voltage dependent anion channel 1): ExTRI2; PMID 27050105
- XRCC6 (X-ray repair cross complementing 6): TFactS
